H2S (cpd00239) in ModelSEED biochemistry

formula HS, charge -1, mass 34.0; SMILES [SH-]; InChIKey RWSOTUBLDIXVET-UHFFFAOYSA-M

Synonyms: HS anion; HS(-); HS-; Hydrogen sulfide; Hydrogen-sulfide; Hydrogensulfide; S2-; Sulfide

KEGG C00283; MetaCyc CPD-7046, CPD-846, HS; ChEBI 29919; BiGG h2s

Formed in:
- H2O + O2 + 2 S => Sulfite + H2S (rxn00091, EC 1.13.99.-)
- H2O + L-Cysteine <=> NH3 + Pyruvate + H+ + H2S (rxn00566, EC 4.1.99.1, 4.4.1.1)
- 3 NADPH + 3 H+ + Sulfite => 3 H2O + 3 NADP + H2S (rxn00623, EC 1.8.1.2, 1.8.2.2)
- 2 S + Dethiobiotin => H+ + BIOT + H2S (rxn00796)
- H2O + Homocysteine <=> NH3 + H+ + 2-Oxobutyrate + H2S (rxn00949, EC 4.4.1.2)
- CoA + Thioacetate => Acetyl-CoA + H2S (rxn01349, EC 2.3.1.10)
- H2O + O2 + MTTL => H2O2 + Formaldehyde + H+ + H2S (rxn01350, EC 1.8.3.4)
- HCN + Cysteine => H+ + H2S + L-3-Cyanoalanine (rxn02041, EC 4.4.1.9)
- L-Cysteine + HCN => H+ + H2S + L-3-Cyanoalanine (rxn02516, EC 4.4.1.9)
- H2O + DNTP => H+ + H2S + Paraoxon (rxn03572, EC 1.14.14.1)
- H2O + DETP => H+ + H2S + Diethylphosphoric acid (rxn03782)
- 4 H2O + O2 + 4 S => 4 H+ + 2 Sulfite + 2 H2S (rxn05093, EC 1.13.11.55)
- S-Adenosyl-L-methionine + Thiol <=> S-Adenosyl-homocysteine + H2S (rxn05943, EC 2.1.1.9)
- 2 GSH + H2S2O3 => H+ + Sulfite + Oxidized glutathione + H2S (rxn06060, EC 2.8.1.3)
- H2S2O3 + DTE <=> Sulfite + H2S + Dithioerythritol disulfide (rxn06309, EC 2.8.1.5)
- S + Donor <=> H2S + Oxidized donor (rxn06407, EC 1.97.1.3)
- Selenocysteine + Thiol <=> H2S + Se-Methylselenocysteine (rxn06815, EC 2.1.1.9)
- H2S2O3 + Cytochrome c3 <=> Sulfite + H2S + Ferrocytochrome c3 (rxn06846, EC 2.8.1.5)
- H2S [inside] <=> H2S [outside] (rxn08689)
- H2S2O3 + H2 => H+ + Sulfite + H2S (rxn10615)
- H2S2O3 + DTE => H+ + Sulfite + H2S + Oxidized dithioerythritol (rxn11645, EC 2.8.1.5)
- S + AH2 <=> H2S + A (rxn11983)
- H+ [inside] + Sulfite [inside] + 3 mql7 [outside] <=> 3 H2O [inside] + H+ [outside] + H2S [inside] + 3 Menaquinone 7 [outside] (rxn13745)
- Sulfite [inside] + 3 methymenaquinol 7 [outside] <=> 3 H2O [inside] + H2S [inside] + 3 methylmenaquinone 7 [outside] (rxn13746)
- H2S2O3 [inside] + mql7 [outside] <=> H+ [inside] + Sulfite [inside] + H2S [inside] + Menaquinone 7 [outside] (rxn13749)
- H2S2O3 [inside] + methymenaquinol 7 [outside] <=> H+ [inside] + Sulfite [inside] + H2S [inside] + methylmenaquinone 7 [outside] (rxn13750)
- Homocysteine <=> H+ + H2S + 2-Aminobut-2-enoate (rxn14246, EC 4.4.1.2)
- HCN + D-Cysteine => H+ + H2S + L-3-Cyanoalanine (rxn15370, EC 4.4.1.9)
- MTTL + CoM <=> H+ + H2S + Methyl CoM (rxn16843, EC 2.1.1.251)
- S + Donor-H2 <=> H2S + Acceptor (rxn17373, EC 1.97.1.3)
- NH3 + 6 H+ + Fe-Mo cofactor => Molybdenum + 9 H2S + N2 + Homocitrate + 7 Fe+2 (rxn19698)
- O2 + 2 Sulfate + 6 H+ + 2 PbS => 2 H2O + 2 H2S + 2 Anglesite (rxn20697)
- H2O + Thiocyanate <=> H+ + H2S + Cyanate (rxn20733)
- DsrC-persulfides <=> H+ + H2S + DsrC-disulfide-form (rxn22234)
- H2O + Carbonyl sulfide => CO2 + H+ + H2S (rxn23755, EC 3.13.1.7)
- MTTL + MtsB-Proteins <=> H2S + Methylated-MtsB-Proteins (rxn24639, EC 2.1.1.251)
- H2S2O3 + 2 Thiols <=> H+ + Sulfite + H2S + Disulfides (rxn24684, EC 2.8.1.3)
- 4 H2O + O2 + 5 S <=> 4 H+ + Sulfite + 2 H2S + H2S2O3 (rxn24706)
- Donor-H2 <=> H2S + Acceptor (rxn24736, EC 1.97.1.3)
- NADH + O2 + 2 H+ + Carbon disulfide => H2O + NAD + H2S + Carbonyl sulfide (rxn24741)
- H2S2O3 + Donor-H2 <=> H+ + Sulfite + H2S + Acceptor (rxn24827, EC 1.97.1.-)
- H2S2O3 + Red-Thioredoxin <=> H+ + Sulfite + H2S + Ox-Thioredoxin (rxn26395, EC 2.8.1.-)
- H+ + Mercaptopyruvate <=> Pyruvate + H2S (rxn26463)
- 3 NADH + 3 H+ + Sulfite => 3 H2O + 3 NAD + H2S (rxn30524)
- H2S2O3 [inside] + Menaquinol 8 [outside] <=> H+ [inside] + Sulfite [inside] + H2S [inside] + Menaquinone 8 [outside] (rxn30529)
- H2S2O3 [inside] + 2-Demethylmenaquinol 8 [outside] <=> H+ [inside] + Sulfite [inside] + H2S [inside] + 2-Demethylmenaquinone 8 [outside] (rxn30530)
- D-Cysteine => NH3 + Pyruvate + H2S (rxn30651)
- Sulfite + Reducedferredoxin <=> H2O + H2S + Oxidizedferredoxin (rxn31409)
- HCN + Cysteine => ADP + H2S + L-3-Cyanoalanine (rxn31670, EC 4.4.1.9)
- H2O + indol-3-ylacetothiohydroxamate-O-sulfonate => D-Glucose + Sulfate + H2S + 3-Indoleacetonitrile (rxn32927, EC 3.2.1.147)
- MTTL + Corrinoid <=> H2S + Methylcorrinoid (rxn39963)
- H2S2O3 + Menaquinol <=> H+ + Sulfite + H2S + mql7 (rxn40038)
- H2 + Polysulfide <=> H2S (rxn40203, EC 1.12.98.4)
- 2 H2O + Carbon disulfide => CO2 + 2 H+ + 2 H2S (rxn40309, EC 3.13.1.5)
- H2O + Thiouracil <=> H+ + Uracil + H2S (rxn40821, EC 3.13.1.M4)
- monothiocarbonate => CO2 + H2S (rxn40877)
- H+ + Acceptor + Cypemycin-C-Terminal-Cys <=> CO2 + H2S + Donor-H2 + Cypemycin-N-Z-ethenethiol (rxn41491, EC 1.3.99.36)
- 2 S-Adenosyl-L-methionine + 7 H+ + Octanoylated-domains + 2 Reduced-ferredoxins + Fe4S4-Cluster-Protein <=> 2 L-Methionine + 2 H2S + 2 5'-Deoxyadenosine + 4 Fe+2 + Dihydro-Lipoyl-Proteins + 2 Oxidized-ferredoxins + Iron-Sulfur-Cluster-Scaffold-Proteins (rxn42083)
- 2 Homocysteine <=> H+ + H2S + (S,S)-2,2'-diamino-4,4'-sulfanediyldibutyric acid (rxn42639)
- C15812 + Red-Thioredoxin <=> H2S + L-Cysteine-Desulfurases + Ox-Thioredoxin (rxn42982)
- H2O + 4-oxo-4-sulfanylbutanoate => Succinate + H+ + H2S (rxn43773)
- O2 + L-Cysteine-Desulfurases + 2 Thiols <=> H2O + 2 H+ + H2S + Disulfides + Protein-formylglycine (rxn44053, EC 1.8.3.7)
- 2 S-Sulfanylglutathione + Donor-H2 <=> H2S + Acceptor + GS3G (rxn44438)
- MTTL + MtsB-Proteins <=> H2S (rxn45128)
- L-Cysteine => H2S + L-Cystathionine (rxn45238)
- 2 L-Cysteine <=> H+ + H2S + Lanthionine (rxn45530)
- D-Cysteine => H+ + H2S + Dehydroalanine (rxn47261)
- 2 NADH + O2 + H+ + Carbon disulfide => H2O + 2 NAD + H2S + Carbonyl sulfide (rxn47309)
- L-Cysteine <=> H+ + H2S + Dehydroalanine (rxn47875)
- Mercaptopyruvate + Red-Thioredoxin <=> Pyruvate + H+ + H2S + Ox-Thioredoxin (rxn47974, EC 2.8.1.2)
- 6 H+ + Sulfite + 3 Cytochrome-C-red <=> 3 H2O + H2S + 3 Cytochrome-C-ox (rxn48579)
- Sulfur-Acceptors + [cypemycin](1-18)-L-Cys-L-Leu-L-Val-L-Cys <=> CO2 + H2S + Donor-H2 + C(3,19),S(21)-[cypemycin](1-18)-L-Ala-L-Leu-N-thioethenyl-L-valinamide (rxn48653)
- 2 S-Adenosyl-L-methionine + 4 H+ + 2 oxidized [2Fe-2S]-[ferredoxin] + [[Fe-S] cluster scaffold protein carrying a second [4Fe-4S](2+) cluster] + N(6)-octanoyl-L-lysyl-[protein] <=> 2 L-Methionine + 2 H2S + 2 5'-Deoxyadenosine + 4 Fe+3 + 2 reduced [2Fe-2S]-[ferredoxin] + (R)-N(6)-dihydrolipoyl-L-lysyl-[protein] + [[Fe-S] cluster scaffold protein] (rxn49078)
- Mercaptopyruvate + thioredoxin-dithiol <=> Pyruvate + H+ + H2S + trdox (rxn49427)
- Homocysteine <=> H+ + H2S + 2-aminobut-2-enoate (rxn51641)
- MTTL + Co(I)-[methylated-thiol-specific corrinoid protein] <=> H2S + methyl-Co(III)-[methylated-thiol-specific corrinoid protein] (rxn52416)
- O2 + 2 Thiol + L-cysteinyl-[sulfatase] <=> H2O + H+ + H2S + an organic disulfide + 3-oxo-L-alanyl-[sulfatase] (rxn53087)
- thioredoxin-dithiol + S-sulfanyl-L-cysteinyl-[protein] <=> H+ + H2S + trdox + L-cysteinyl-[protein] (rxn54071)
- H2O + S-Adenosyl-L-methionine + L-cysteinyl-[sulfatase] <=> L-Methionine + 2 H+ + H2S + 5'-Deoxyadenosine + 3-oxo-L-alanyl-[sulfatase] (rxn55088)
- O2 + DNTP + 2 Reduced flavin <=> H2O + 3 H+ + H2S + Paraoxon + 2 Flavin (rxn57713)
- H2O + thioplatensimycin <=> H+ + H2S + Platensimycin (rxn59845)
- H2O + S-Adenosyl-L-methionine + L-Cysteine-Desulfurases <=> L-Methionine + 3 H+ + H2S + 5'-Deoxyadenosine + Protein-formylglycine (rxn60567)
- H2S <=> H2S (rxn60763)
Consumed in:
- H2S + O-Acetyl-L-serine => Acetate + L-Cysteine (rxn00649, EC 2.5.1.47, 2.5.1.65)
- H+ + H2S + L-Cysteate => Sulfite + L-Cysteine (rxn00651, EC 4.4.1.10)
- H2S + O-Acetyl-L-homoserine => Acetate + Homocysteine (rxn00952, EC 2.5.1.49, 4.2.99.10)
- NH3 + Pyruvate + H+ + H2S => H2O + D-Cysteine (rxn01365, EC 4.4.1.15)
- H+ + H2S + phosphoserine <=> Phosphate + L-Cysteine (rxn05035, EC 2.5.1.65)
- 3 H2O + H2S + 3 Oxidizedferredoxin <=> 6 H+ + Sulfite + 3 Reducedferredoxin (rxn05902, EC 1.8.7.1)
- 3 H2O + H2S + A <=> Sulfite + AH2 (rxn05904, EC 1.8.99.1)
- L-Serine + H+ + H2S <=> H2O + L-Cysteine (rxn05909, EC 4.2.1.22)
- H2S + O-Succinyl-L-homoserine => Succinate + Homocysteine (rxn05957, EC 2.5.1.-, 2.5.1.48)
- 2 S-Adenosyl-L-methionine + 2 H2S + Protein N6-(octanoyl)lysine <=> 2 L-Methionine + 2 H+ + 2 5'-Deoxyadenosine + Protein N6-(lipoyl)lysine (rxn07581, EC 2.8.1.8)
- 2 O2 + H2S => Sulfate + H+ (rxn08688)
- H2O + ATP + 2 NAD + H2S + Dethiobiotin => 2 NADH + PPi + AMP + 2 H+ + BIOT (rxn12868)
- 3 H2O + H2S + 6 Oxidizedferredoxin <=> 6 H+ + Sulfite + 6 Reducedferredoxin (rxn14057, EC 1.8.7.1)
- H+ + 2 Cytochrome c3+ + H2S <=> S + 2 Cytochrome c2+ (rxn16341, EC 1.8.2.3)
- Acetyl-CoA + L-Serine + H2S <=> CoA + Acetate + L-Cysteine (rxn19345)
- H+ + H2S => S + H2 (rxn19879, EC 1.97.1.3)
- 4 H+ + Sulfite + H2S => 3 H2O + 2 S (rxn20671)
- H+ + H2S + ETR-Quinones <=> S + ETR-Quinols (rxn20673, EC 1.8.5.4)
- 3 H+ + H2S + 7-oxoheptanoic acid <=> H2O + 7-mercaptoheptanoic acid (rxn20684)
- H+ + H2S + L-SEP-tRNACys <=> Phosphate + Charged-CYS-tRNAs (rxn21078, EC 2.5.1.73)
- H2S + GS3G => 2 H+ + 2 S-Sulfanylglutathione (rxn21156)
- H+ + H2S + Carbonyl sulfide => H2O + Carbon disulfide (rxn23777, EC 4.4.1.27)
- H2S + Glutathione amide => H+ + GASSH (rxn24196)
- H2S + 2 Cytochromes-C-Oxidized <=> H+ + S + 2 Cytochromes-C-Reduced (rxn24656, EC 1.8.2.3)
- S + H2S <=> H+ + Polysulfides (rxn24874)
- H2S + carbon chlorosulfide => H+ + 2 Cl- + Carbon disulfide (rxn24895)
- 2 S-Adenosyl-L-methionine + 2 H2S + Octanoylated-domains <=> 2 L-Methionine + 2 H+ + 2 5'-Deoxyadenosine + Lipoyl-Protein-N6-lipoyllysine (rxn26483, EC 2.8.1.8)
- 3 H2O + H2S + 6 Oxidized-ferredoxins <=> 6 H+ + Sulfite + 6 Reduced-ferredoxins (rxn27266, EC 1.8.7.1)
- 3 H2O + H2S + Acceptor <=> 6 H+ + Sulfite + Donor-H2 (rxn27267, EC 1.8.99.1)
- 2 H2S + CPD-8111 <=> Molybdopterin (rxn30956)
- H2S + 6 Oxidized-ferredoxins <=> Sulfite + 6 Reduced-ferredoxins (rxn31085)
- 3 H2O + NADP + H2S <=> NADPH + 5 H+ + Sulfite (rxn31408)
- H2O + O2 + H2S => 2 H+ + Sulfite (rxn33681, EC 1.13.11.18)
- H2S + O-Acetyl-L-serine => Acetate + Cysteine (rxn33959, EC 2.5.1.47)
- H2S + O-Acetyl-L-homoserine => Acetate + Homocysteine (rxn33980, EC 2.5.1.49)
- H2S + 3 Oxidizedferredoxin <=> Sulfite + 3 Reducedferredoxin (rxn34007, EC 1.8.7.1)
- 3 NADP + H2S => 3 NADPH + 3 H+ + Sulfite (rxn34008, EC 1.8.1.2)
- H2S + O-Phosphoseryl-tRNA(Cys) <=> Phosphate + L-Cysteinyl-tRNA(Cys) (rxn39910)
- H2S + C15602 <=> Polysulfide + p-Hydroquinone (rxn40041, EC 1.8.5.-)
- NAD + H2S <=> NADH + S (rxn40223, EC 1.8.1.18)
- NADP + H2S <=> NADPH + S (rxn40235)
- NADP + H2S <=> NADPH + H+ + Polysulfide (rxn40292, EC 1.8.1.19)
- H2S + 2 ETR-Quinones + DsrC-L-Cysteine <=> 2 ETR-Quinols + DsrC-trisulfides (rxn40961, EC 1.8.5.M1)
- 3 H+ + H2S + L-Aspartate4-semialdehyde + 2 Reduced-ferredoxins <=> H2O + Homocysteine + 2 Oxidized-ferredoxins (rxn41427, EC 2.8.1.m)
- GSH + H+ + H2S + ETR-Quinones <=> S-Sulfanylglutathione + ETR-Quinols (rxn41556, EC 1.8.5.8)
- H+ + H2S => MTTL + CoM (rxn41672)
- H+ + Sulfite + H2S + ETR-Quinones <=> H2S2O3 + ETR-Quinols (rxn41811, EC 1.8.5.5)
- H2S => H2 (rxn42066, EC 1.12.98.4)
- H+ + Sulfite + H2S + Menaquinones <=> H2S2O3 + Menaquinols (rxn42407)
- 3 H2O + H2S + 3 Oxidized-Factor-F420 <=> Sulfite + 3 Reduced-Factor-F420 (rxn42669, EC 1.8.98.3)
- Sulfite + H2S + 2 Cytochromes-c3-Oxidized <=> H+ + H2S2O3 + 2 Cytochromes-c3-Reduced (rxn43243, EC 1.8.2.5)
- H2S => GSH + S-Sulfanylglutathione (rxn43316)
- H2S + Anglesite => Sulfate + H+ + PbS (rxn43456)
- 3 H+ + Sulfite + 2 H2S => 3 H2O + 3 S (rxn45115)
- NAD + Glycine + H2S => 3 H2O + H+ + Nicotinamide + 2-carboxylate-4-methyl-5-beta-(ethyl adenosine 5-diphosphate) thiazole (rxn45535, EC 2.4.2.59)
- H2S + Glutathione amide + Acceptor <=> GASSH + Donor-H2 (rxn45545, EC 1.8.99.-)
- H+ + Sulfite + H2S => 2 GSH + H2S2O3 (rxn45894, EC 2.8.1.3)
- H2S + 7-oxoheptanoic acid + Donor-H2 <=> H2O + 7-mercaptoheptanoic acid + Acceptor (rxn47224)
- H2S + NAD-P-OR-NOP <=> S + NADH-P-OR-NOP (rxn47728, EC 1.8.1.18)
- NADP + H2S <=> NADPH + H+ (rxn48546, EC 1.8.1.19)
- 3 H2O + H2S + 6 oxidized [2Fe-2S]-[ferredoxin] <=> 7 H+ + Sulfite + 6 reduced [2Fe-2S]-[ferredoxin] (rxn49526)
- H+ + H2S + O-phospho-L-seryl-tRNA(Cys) <=> Phosphate + L-Cysteinyl-tRNA(Cys) (rxn49698)
- H2S + 2 Fe(III)-[cytochrome c] <=> H+ + S + 2 Fe(II)-[cytochrome c] (rxn49935)
- H+ + H2S + a_quinone <=> S + a quinol (rxn49937)
- H+ + Sulfite + H2S + Ubidecarenone <=> H2S2O3 + ubiquinol(10) (rxn50795)
- 3 H2O + 2 H+ + H2S + 3 oxidized coenzyme F420-(gamma-L-Glu)(n) <=> Sulfite + 3 reduced coenzyme F420-(gamma-L-Glu)(n) (rxn51608)
- 3 H2O + H2S + 2 Sulfur-Acceptors + [DsrC protein]-disulfide <=> H+ + Sulfite + 2 Donor-H2 + [DsrC protein]-dithiol (rxn52383)
- H+ + H2S + [DsrC protein]-disulfide <=> [DsrC protein]-S-sulfanyl-L-cysteine/L-cysteine (rxn52384)
- H+ + Sulfite + H2S + a_quinone <=> H2S2O3 + a quinol (rxn53008)
- 2 H+ + Sulfite + H2S + a menaquinone <=> H2S2O3 + a menaquinol (rxn53037)
- 3 H2O + H2S + Protein disulfide + 2 Sulfur-Acceptors <=> 4 H+ + Sulfite + Protein dithiol + 2 Donor-H2 (rxn53194)
- Sulfite + H2S + 2 Fe(III)-[cytochrome c3] <=> H2S2O3 + 2 Fe(II)-[cytochrome c3] (rxn53224)
- H2S + O-succinyl-L-serine => Succinate + L-Cysteine (rxn53574)
- GSH + H+ + H2S + a_quinone <=> S-Sulfanylglutathione + a quinol (rxn53835)
- ATP + H2S + 5-methyluridine(54) in tRNA <=> PPi + AMP + 5-methyl-2-thiouridine(54) in tRNA (rxn53843)
- 3 H+ + H2S + L-Aspartate4-semialdehyde + reduced 2[4Fe-4S]-[ferredoxin] <=> H2O + Homocysteine + oxidized 2[4Fe-4S]-[ferredoxin] (rxn54462)
- GSH + H+ + H2S + Ubidecarenone => S-Sulfanylglutathione + ubiquinol(10) (rxn55290)
- ATP + H2S + glycyl-[methyl-coenzyme M reductase] <=> ADP + Phosphate + thioglycyl-[methyl-coenzyme M reductase] (rxn55618)
- Sulfite + H2S + 2 an oxidized type I cytochrome c3 <=> H+ + H2S2O3 + 2 a reduced type I cytochrome c3 (rxn57331)
- H+ + H2S + Arsenate => H2O + sulfanylarsonate (rxn58190)
- H+ + H2S + sulfanylarsonate => H2O + [dihydroxy(sulfanylidene)-lambda5-arsanyl]sulfanide (rxn58616)
- H2S + ETR-Quinones <=> ETR-Quinols + Polysulfides (rxn59007)
- ATP + H2S + Formate-acetyltransferase-glycine <=> ADP + Phosphate + thioglycine residue (rxn59671)
- H+ + H2S + [dihydroxy(sulfanylidene)-lambda5-arsanyl]sulfanide => H2O + [hydroxy(sulfanidyl)sulfanylidene-lambda5-arsanyl]sulfanide (rxn59778)
- H+ + H2S + Cacodylate => H2O + dimethylmonothioarsinic acid (rxn60080)
- H2S + [hydroxy(sulfanidyl)sulfanylidene-lambda5-arsanyl]sulfanide => H2O + [disulfanidyl(sulfanylidene)-lambda5-arsanyl]sulfanide (rxn60542)